Nitrofurantoin
Ovis aries, Comparative Toxicogenomics Database, MeSH D009582

Interactions in context:
- ABCG2 protein results in increased transport of Nitrofurantoin (PMID 19754918)
- [Genistein co-treated with daidzein] inhibits the reaction [ABCG2 protein results in increased transport of Nitrofurantoin] (PMID 19754918)
- Isoflavones inhibits the reaction [ABCG2 protein results in increased transport of Nitrofurantoin] (PMID 19754918)
